Organism: Mus musculus
Source: MouseCyc (gene list; steps from MetaCyc)

Reaction steps:
1. 2 (2E,6E)-farnesyl diphosphate => presqualene diphosphate + diphosphate (EC 2.5.1.103)
2. presqualene diphosphate + NAD(P)H + H+ => squalene + NAD(P)+ + diphosphate (EC 2.5.1.21)
3. squalene + dioxygen + a reduced [NADPH-hemoprotein reductase] => (3S)-2,3-epoxy-2,3-dihydrosqualene + H2O + an oxidized [NADPH-hemoprotein reductase] (EC 1.14.14.17)

Genes (2): Fdft1, Sqle

Pathway name: epoxysqualene biosynthesis

Identifier: PWY-5670
Pathway class: Fatty Acid and Lipid Biosynthesis; Triterpenoid Biosynthesis
Part of: superpathway of ergosterol biosynthesis I; phytosterol biosynthesis (plants); cholesterol biosynthesis I; cholesterol biosynthesis II (via 24,25-dihydrolanosterol); cholesterol biosynthesis III (via desmosterol); superpathway of cholesterol biosynthesis; superpathway of ergosterol biosynthesis II
Linked pathways: (2E,6E)-farnesyl diphosphate -> trans, trans-farnesyl diphosphate biosynthesis
Expected taxonomic range: Archaea; Planctomycetes; Pseudomonadota; Eukaryota
